U7 snRNP-specific Sm core complex (U7 snRNP-specific Sm core complex [nucleoplasm])
Signalling relations curated in SPIKE. Organism: Homo sapiens.
Generated from Reactome U7_snRNP_specific_Sm_core_complex__nucleoplasm_1

Complex with members: SNRPD3, LSM11, SNRPG, SNRPE, SNRPB, SNRPF, LSM10